Schematic representation of the proposed mechanism by which biogenic SeNPs synthesized by Lactobacillus casei ATCC 393 protect intestinal epithelial barrier function against oxidative damage
Biogenic selenium nanoparticles synthesized by Lactobacillus casei ATCC 393 alleviate intestinal epithelial barrier dysfunction caused by oxidative stress via Nrf2 signaling-mediated mitochondrial pathway. Chunlan Xu, et al. Int J Nanomedicine. 2019;14:4491-4502. PMC6593357, F7

Schematic representation of the proposed mechanism by which biogenic SeNPs synthesized by Lactobacillus casei ATCC 393 protect intestinal epithelial barrier function against oxidative damage. After SeNPs are transported into intestinal epithelial cells, Nrf2 is separated from the Keap1-Nrf2 complex and moved into the nucleus, where it binds to ARE. Transcriptional activation of antioxidant enzymes HO-1 and NQO-1 occurs with the activation of ARE, which function together to inhibit ROS production, weaken the depolarization of MMP, and enhance mitochondrial DNA copy number. In summary, SeNPs exhibit the protective effect on intestinal epithelial barrier function against oxidative damage by alleviating ROS-mediated mitochondrial dysfunction via Nrf2 signaling pathway under oxidative stress.Abbreviations: SeNPs, selenium nanoparticles; ARE, antioxidant response element; MMP, mitochondrial membrane potential.

Text mining of the figure suggests these Mus musculus genes: 106821731, H1, Nq1, Sh1
